Caption: The nitric oxide-peroxynitrite-PARP pathway in health and disease. Nitric oxide (NO) activates the soluble guanylate cyclase (sGC)-cyclic guanosine-3′,5′-monophosphate (cGMP) signal transduction pathway and mediates various physiological/beneficial effects including synaptic plasticity; vasodilation; inhibition of platelet aggregation; anti-inflammatory, anti-remodeling, and anti-apoptotic effects; just mentioning a few. Under pathophysiological conditions (eg, stroke, myocardial infarction, chronic heart failure, diabetes, circulatory shock, chronic inflammatory diseases, cancer, and neurodegenerative disorders, and so forth), nitric oxide and superoxide (·O2−) react to form peroxynitrite (ONOO−) that induces cell damage via lipid peroxidation, inactivation of enzymes and other proteins by oxidation and nitration, and also activation of stress signaling, matrix metalloproteinases (MMPs) among others. Mitochondrial enzymes are particularly vulnerable to attacks by peroxynitrite, leading to reduced ATP formation and induction of mitochondrial permeability transition by opening of the permeability transition pore (PTP), which dissipates the mitochondrial membrane potential (ΔΨ). These events result in cessation of electron transport and ATP formation, mitochondrial swelling, and permeabilization of the outer mitochondrial membrane, allowing the efflux of several proapoptotic molecules, including cytochrome c and apoptosis-inducing factor (AIF). In turn, cytochrome c and AIF activate a series of downstream effectors that mediate caspase-dependent and -independent apoptotic death pathways. In addition to its damaging effects on mitochondria, peroxynitrite, in concert with other oxidants, causes oxidative injury to DNA, resulting in DNA strand breakage which in turn activates the nuclear enzyme poly(ADP-ribose) polymerase (PARP-1). Activated PARP-1 consumes NAD to build up poly(ADP-ribose) polymers (PAR), which are themselves rapidly metabolized by the activity of poly(ADP-ribose) glycohydrolase (PARG). Some free PAR may exit the nucleus and travel to the mitochondria, where they amplify the mitochondrial efflux of AIF (nuclear to mitochondria cross talk). Depending on the severity of the initial damage by peroxynitrite and other oxidants, the injured cell may either recover or die. In the latter case, the cell may be executed by apoptosis in case of moderate mitochondrial PTP opening and PARP-1 activation with preservation of cellular ATP, or by necrosis in case of widespread PTP opening and PARP-1 overactivation, leading to massive NAD consumption and collapse of cellular ATP. Overactivated PARP-1 also facilitates the expression of a variety of inflammatory genes leading to increased inflammation and associated tissue injury.
Paper: Role of the Peroxynitrite-Poly(ADP-Ribose) Polymerase Pathway in Human Disease. Pal Pacher, et al. Am J Pathol. 2008 Jul;173(1):2-13. PMC2438280, Figure 1
Pathway figure: Nitric oxide-peroxynitrite-PARP pathway in health and disease
